OptFlux repository model iFF708: Quinone biosynthesis
Organism: an organism that the file does not name
14 reactions.

reaction | equation | compartment | EC | gene rule | PMID
Anthranilate synthase component 1 | chorismate → 4-hydroxybenzoate + pyruvate | cytosol | - | - | -
Protein farnesyltransferase subunit beta | all-trans-nonaprenyl diphosphate + 4-hydroxybenzoate → diphosphate + 3-nonaprenyl-4-hydroxybenzoate | cytosol | - | - | -
Phenylacrylic acid decarboxylase | 3-nonaprenyl-4-hydroxybenzoate → 2-nonaprenylphenol + CO2 | cytosol | - | - | -
2-octaprenylphenol hydroxylase | 2-nonaprenylphenol + oxygen → 2-nonaprenyl-6-hydroxyphenol | cytosol | - | - | -
Dehydrodolichyl diphosphate synthetase | all-trans-nonaprenyl diphosphate + 4-hydroxybenzoate → diphosphate + 3-nonaprenyl-4-hydroxybenzoate | cytosol | - | - | -
Protoheme IX farnesyltransferase, mitochondrial | all-trans-nonaprenyl diphosphate + 4-hydroxybenzoate → diphosphate + 3-nonaprenyl-4-hydroxybenzoate | cytosol | - | - | -
Geranylgeranyl transferase type-2 subunit beta | all-trans-nonaprenyl diphosphate + 4-hydroxybenzoate → diphosphate + 3-nonaprenyl-4-hydroxybenzoate | cytosol | - | - | -
Cis-prenyltransferase | all-trans-nonaprenyl diphosphate + 4-hydroxybenzoate → diphosphate + 3-nonaprenyl-4-hydroxybenzoate | cytosol | - | - | -
Hexaprenyl pyrophosphate synthetase, mitochondrial | all-trans-nonaprenyl diphosphate + 4-hydroxybenzoate → diphosphate + 3-nonaprenyl-4-hydroxybenzoate | cytosol | - | - | -
Para-hydroxybenzoate--polyprenyltransferase, mitochondrial | all-trans-nonaprenyl diphosphate + 4-hydroxybenzoate → diphosphate + 3-nonaprenyl-4-hydroxybenzoate | cytosol | - | - | -
2-octaprenyl-6-methoxyphenol hydroxylase | 2-nonaprenyl-6-methoxyphenol + oxygen → 2-nonaprenyl-6-methoxy-1,4-benzoquinone | mitochondria | - | - | -
Ubiquinone biosynthesis methyltransferase COQ5, mitochondrial | S-adenosyl-L-methionine + 2-nonaprenyl-6-methoxy-1,4-benzoquinone → S-adenosyl-L-homocysteine + 2-nonaprenyl-3-methyl-6-methoxy-1,4-benzoquinone | mitochondria | - | - | -
Ubiquinone biosynthesis monooxygenase COQ6 | oxygen + 2-nonaprenyl-3-methyl-6-methoxy-1,4-benzoquinone → 3-demethylubiquinone-9 | mitochondria | - | - | -
Hexaprenyldihydroxybenzoate methyltransferase, mitochondrial | 3-demethylubiquinone-9 + S-adenosyl-L-methionine → ubiquinols + S-adenosyl-L-homocysteine | mitochondria | - | - | -